3-(5-(-1-acetyl-2,3-dihydro-1H-indol-2-ylmethoxy)-3-tert-butylsulfanyl-1-(4-(5-methoxypyrimidin-2-yl)-benzyl)-1H-indol-2-yl)-2,2-dimethyl-propionic acid
Mus musculus, Comparative Toxicogenomics Database, MeSH C549133

Effects on cell and tissue processes:
- [3-(5-(-1-acetyl-2,3-dihydro-1H-indol-2-ylmethoxy)-3-tert-butylsulfanyl-1-(4-(5-methoxypyrimidin-2-yl)-benzyl)-1H-indol-2-yl)-2,2-dimethyl-propionic acid results in increased negative regulation of interleukin-4 production] which results in decreased secretion of IL4 protein, in Eye (PMID 19759251)
- 3-(5-(-1-acetyl-2,3-dihydro-1H-indol-2-ylmethoxy)-3-tert-butylsulfanyl-1-(4-(5-methoxypyrimidin-2-yl)-benzyl)-1H-indol-2-yl)-2,2-dimethyl-propionic acid results in increased negative regulation of leukotriene production involved in inflammatory response, in Eye (PMID 19759251)
